# MSX2 (msh homeobox 2)

Organism: Homo sapiens
Source: OmniPath curated transcription factor targets

Targets, with the resources that list them (7):
- ABCG2 (ATP binding cassette subfamily G member 2 (JR blood group)): CollecTRI, DoRothEA, ExTRI, NTNU.Curated, TRRUST; PMID 21465479
- IBSP (integrin binding sialoprotein): CollecTRI, DoRothEA, ExTRI, NTNU.Curated, TRRUST; PMID 12750290, 23485603
- BCL2 (BCL2 apoptosis regulator): CollecTRI, DoRothEA, TRRUST; PMID 21730974
- CDH2 (cadherin 2): CollecTRI, DoRothEA, TRRUST; PMID 21730974
- NKX3-1 (NK3 homeobox 1): CollecTRI, DoRothEA, TRRUST; PMID 22848398
- SOD1 (superoxide dismutase 1): CollecTRI, DoRothEA, TRRUST; PMID 22824755
- BGLAP (bone gamma-carboxyglutamate protein): CollecTRI, DoRothEA, ExTRI, NTNU.Curated, TRRUST; PMID 10569470, 12145306, 15131132, 15456894, 7877617, 9256341, 9265625, 9368026 and 1 more
